Gusb mouse PMID:17015822
GO-CAM causal activity model. Organism: Mus musculus.

Activities:
1. activity of Gusb [PMID 17015822]
   is causally upstream of or within step 2 (protein secretion) [PMID 17015822]

2. protein secretion
   occurs in: bone [PMID 17015822]

3. activity of Gusb [PMID 17015822]
   is causally upstream of or within step 4 (protein secretion) [PMID 17015822]

4. protein secretion
   occurs in: retina [PMID 17015822]

Gene products: Gusb